EC 1.14.11.72: [2-(trimethylamino)ethyl]phosphonate dioxygenase (BRENDA)
Reaction: [2-(trimethylamino)ethyl]phosphonate + 2-oxoglutarate + O2 = [(1R)-1-hydroxy-2-(trimethylamino)ethyl]phosphonate + succinate + CO2
Class: Oxidoreductases > Acting on paired donors, with incorporation or reduction of molecular oxygen > With 2-oxoglutarate as one donor, and incorporation of one atom of oxygen into each donor
Synonyms: gamma-butyrobetaine hydroxylase, tmpA
MetaCyc pathways: (2-trimethylamino)ethylphosphonate degradation

Protein:
- tmpA (A0A4V8H042); Leisingera caerulea [Rajakovich 2019]

Natural substrates and products:
- [2-(trimethylamino)ethyl]phosphonate + 2-oxoglutarate + O2 -> [(1R)-1-hydroxy-2-(trimethylamino)ethyl]phosphonate + succinate + CO2; Leisingera caerulea [Rajakovich 2019]

Substrates and products:
- no activity with gamma-butyrobetaine or analogue substrates; Leisingera caerulea [Rajakovich 2019]
- 2-aminoethylphosphonate + 2-oxoglutarate + O2 -> ?; Leisingera caerulea [Rajakovich 2019]
- 3-aminopropylphosphonate + 2-oxoglutarate + O2 -> ?; Leisingera caerulea [Rajakovich 2019]
- [2-(dimethylamino)ethyl]phosphonate + 2-oxoglutarate + O2 -> [(1R)-1-hydroxy-2-(dimethylamino)ethyl]phosphonate + 2-oxoglutarate + O2; Leisingera caerulea [Rajakovich 2019]
- phosphocholine + 2-oxoglutarate + O2 -> glycine betaine aldehyde + phosphate + succinate + CO2; Leisingera caerulea [Rajakovich 2019]

Cofactors:
- 2-oxoglutarate (dependent on); Leisingera caerulea [Rajakovich 2019]

Metals and ions:
- Fe2+ (dependent on); Leisingera caerulea [Rajakovich 2019]

Subunits:
- homodimer (2 * 41000, calculated from amino acid sequence); Leisingera caerulea [Rajakovich 2019]

Molecular weight:
- 70000 Da (gel filtration); Leisingera caerulea [Rajakovich 2019]

Crystal structure:
- in complex with Fe2+, [2-(trimethylamino)ethyl]phosphonate and 2-oxoglutarate, hanging drop vapor diffusion method, using 1.0-1.4 M Li2SO4 and 1.6-1.8 M (NH4)2SO4; Leisingera caerulea [Rajakovich 2019]

Cloning:
- expressed in Escherichia coli BL21(DE3) cells; Leisingera caerulea [Rajakovich 2019]

Purification:
- Ni-NTA column chromatography and Sephadex S-200 gel filtration; Leisingera caerulea [Rajakovich 2019]

Names used:
- gamma-butyrobetaine hydroxylase (misannotation); Leisingera caerulea [Rajakovich 2019]
- tmpA; Leisingera caerulea [Rajakovich 2019]

References:
[Rajakovich 2019] Rajakovich, L.; Pandelia, M.; Mitchell, A.; Chang, W.; Zhang, B.; Boal, A.; Krebs, C.; Bollinger, J. A new microbial pathway for organophosphonate degradation catalyzed by two previously misannotated non-heme-iron oxygenases (2019), Biochemistry, 58, 1627-1647 .